# Dync1li1 (dynein cytoplasmic 1 light intermediate chain 1)

Organism: Rattus norvegicus
Source: PhosphoSitePlus regulatory sites

Modified sites with a known effect (1):
- T213 phosphorylation: ASPQRRAtAAQEDRD | domain DLIC | function: intracellular localization | note: virus transport to the nucleus, promotes binding to adenovirus, decrease in dynein activity at lysosomes | PMID 24778311

Protein type: Cell cycle regulation; Cytoskeletal; Microtubule-binding; Motility/polarity/chemotaxis; Motor
UniProt: Q9QXU8
